MNXR203195: reaction in the MetaNetX namespace

Reaction: S-methyl-5'-thioadenosine + H(+) + (S)-azetidine-2-carboxylate = S-adenosyl-L-methionine
Mass and charge balanced.

The same reaction in each source database:
- Rhea 80503: S-adenosyl-L-methionine = (S)-azetidine-2-carboxylate + S-methyl-5'-thioadenosine + H(+)
